Network: KSHV vFLIP to autophagy-vesicle elongation
KEGG network element N00176, Homo sapiens
Type: Pathogen

[Definition]
vFLIP -| ATG3

[Steps]
1) vFLIP inhibits ATG3.

[Perturbants]
  K21662 (vFLIP)  vFLIP; KSHV FLICE inhibitory protein

[Genes]
  ATG3; autophagy related 3 (GeneID 64422)

[Network maps]
  Autophagy (nt06532)
  Kaposi sarcoma-associated herpesvirus (KSHV) (nt06164)

[Pathways]
  Kaposi sarcoma-associated herpesvirus infection (hsa05167)

[Diseases]
  Kaposi sarcoma (H00041)

[References]
  Lee HR et al. Modulation of Immune System by Kaposi's Sarcoma-Associated Herpesvirus: Lessons from Viral Evasion Strategies. Front Microbiol 3:44 (2012) doi:10.3389/fmicb.2012.00044
  Pratt ZL and Sugden B. How human tumor viruses make use of autophagy. Cells 1:617-30 (2012) doi:10.3390/cells1030617
  Gao H et al. KSHV strategies for host dsDNA sensing machinery. Virol Sin 31:466-471 (2016) doi:10.1007/s12250-016-3877-3
